2,4-dihydroxybenzophenone
Homo sapiens, Comparative Toxicogenomics Database, MeSH C121479

2,4-dihydroxybenzophenone results in increased expression of protein:
- CDH2, SNAI1, SNAI2 (PMID 27145024)
- CCND1 (PMID 23328252)

2,4-dihydroxybenzophenone binds to protein:
- ESR1 (PMID 11823001)
- ESR2 (PMID 19913605)
- SHBG (PMID 25349334)

2,4-dihydroxybenzophenone results in increased expression of mRNA:
- CCND1 (PMID 23328252)
- TFF1 (PMID 16183391)

2,4-dihydroxybenzophenone results in decreased expression of protein:
- CDH1 (PMID 27145024)
- CDKN1A (PMID 23328252)

2,4-dihydroxybenzophenone analog results in increased expression of mRNA:
- ESR1, ESR2 (PMID 18973785)

2,4-dihydroxybenzophenone analog results in decreased expression of mRNA:
- KLK3, NKX3-1 (PMID 33684284)

2,4-dihydroxybenzophenone results in decreased activity of protein:
- HSD3B1 (PMID 37217011)

2,4-dihydroxybenzophenone results in increased activity of protein:
- NR1I3 (PMID 28927721)

Interactions in context:
- 2,4-dihydroxybenzophenone analog binds to and results in decreased activity of AR protein (PMID 33684284)
- 2,4-dihydroxybenzophenone binds to and results in decreased activity of AR protein (PMID 33684284)
- Fulvestrant inhibits the reaction [2,4-dihydroxybenzophenone results in increased expression of CCND1 mRNA] (PMID 23328252)
- Fulvestrant inhibits the reaction [2,4-dihydroxybenzophenone results in increased expression of CCND1 protein] (PMID 23328252)
- Fulvestrant inhibits the reaction [2,4-dihydroxybenzophenone results in decreased expression of CDH1 protein] (PMID 27145024)
- Fulvestrant inhibits the reaction [2,4-dihydroxybenzophenone results in increased expression of CDH2 protein] (PMID 27145024)
- 2,4-dihydroxybenzophenone binds to and results in increased activity of ESR1 protein (PMID 16079615, 33049310)
- 2,4-dihydroxybenzophenone inhibits the reaction [Estradiol binds to ESR1 protein] (PMID 11823001)
- 2,4-dihydroxybenzophenone binds to and results in increased activity of ESR2 protein (PMID 16079615, 33049310)
- FLG gene mutant form affects the susceptibility to 2,4-dihydroxybenzophenone (PMID 30245359)
- [FLG gene mutant form affects the susceptibility to 2,4-dihydroxybenzophenone] which results in decreased secretion of FSHB protein (PMID 30245359)
- [FLG gene mutant form affects the susceptibility to 2,4-dihydroxybenzophenone] which results in increased secretion of Estradiol (PMID 30245359)
- [FLG gene mutant form affects the susceptibility to 2,4-dihydroxybenzophenone] which results in increased secretion of Testosterone (PMID 30245359)
- 2,4-dihydroxybenzophenone binds to and results in increased activity of NR1I2 protein (PMID 33049310)
- Fulvestrant inhibits the reaction [2,4-dihydroxybenzophenone results in increased expression of SNAI1 protein] (PMID 27145024)
- Fulvestrant inhibits the reaction [2,4-dihydroxybenzophenone results in increased expression of SNAI2 protein] (PMID 27145024)
- [oxybenzone co-treated with 2,4-dihydroxybenzophenone co-treated with octylmethoxycinnamate co-treated with enzacamene] results in increased expression of TFF1 mRNA (PMID 16183391)
- [oxybenzone co-treated with 2,4-dihydroxybenzophenone] results in increased expression of TFF1 mRNA (PMID 16183391)

Effects on cell and tissue processes:
- 2,4-dihydroxybenzophenone results in increased cell population proliferation, in MCF-7 Cells (PMID 28616630)
- [FLG gene mutant form affects the susceptibility to 2,4-dihydroxybenzophenone] which results in decreased follicle-stimulating hormone secretion, in Serum (PMID 30245359)
- [FLG gene mutant form affects the susceptibility to 2,4-dihydroxybenzophenone] which results in increased positive regulation of estradiol secretion, in Serum (PMID 30245359)
- [FLG gene mutant form affects the susceptibility to 2,4-dihydroxybenzophenone] which results in increased positive regulation of testosterone secretion, in Serum (PMID 30245359)
- 2,4-dihydroxybenzophenone affects regulation of blood pressure, in Cardiovascular System (PMID 30503318)
- 2,4-dihydroxybenzophenone results in increased wound healing, spreading of cells, in Ovary, Cell Line, Tumor (PMID 27145024)
- Fulvestrant inhibits the reaction [2,4-dihydroxybenzophenone results in increased wound healing, spreading of cells], in Ovary, Cell Line, Tumor (PMID 27145024)
